Automatic matches of the figure's words to Homo sapiens gene names (unchecked): PKMYT1, CDKN1B, MCM3, SKP2, E2F1, CDK1, CDKN1A, DBF4, CDC25A, WEE1, CCNE1, CDC7, CCNH, TFDP1, CCNB2, CDC45, CDC6, CDK2, ORC1, RB1

Caption: Temporal dependence of G2/M DNA replication checkpoint mechanism on the G1/S transition mechanism. Orange nodes are genes that take part in G1/S transition mechanism of the cell cycle and the green nodes are genes that take part in G2/M DNA replication pathway. Every edge label denotes the temporal dependence of the target node on the source node. In this example, the farthest dependence is 7 time lags. a Temporal dependence of G2/M DNA replication pathway on the G1/S-transition pathway in the {1–14.5} hour interval. b Temporal dependence of G2/M DNA replication pathway on the G1/S-transition pathway in the {1–24.5} hour interval. c Temporal dependence of G2/M DNA replication pathway on the G1/S-transition pathway in the {1–28.5} hour interval
Paper: Time varying causal network reconstruction of a mouse cell cycle. Maryam Masnadi-Shirazi, et al. BMC Bioinformatics. 2019;20:294. PMC6542064, F7
Pathway figure: Temporal dependence of G2/M DNA replication checkpoint mechanism on the G1/S transition mechanism
